6-hydroxy-2,5,7,8-tetramethylchroman-2-carboxylic acid
Sus scrofa, Comparative Toxicogenomics Database, MeSH C010643

Effects on cell and tissue processes:
- 6-hydroxy-2,5,7,8-tetramethylchroman-2-carboxylic acid inhibits the reaction [Cisplatin results in increased apoptotic process], in Kidney Tubules, Cell Line (PMID 12712633)
